A biochemical reaction

## Equation
UDP-alpha-D-galactose <=> UDP-alpha-D-galactofuranose

## Compounds
  UDP-alpha-D-galactose (C00052, C15H24N2O17P2)
  UDP-alpha-D-galactofuranose (C03733, C15H24N2O17P2)

## Substrate-product pairs
  UDP-alpha-D-galactose / UDP-alpha-D-galactofuranose (RC00317)

## Pathways
  Galactose metabolism (map00052)
  Amino sugar and nucleotide sugar metabolism (map00520)
  Metabolic pathways (map01100)
  Biosynthesis of nucleotide sugars (map01250)

## Modules
  UDP-Galf biosynthesis, UDP-Glc => UDP-Galf (M01004)

Name of this reaction: UDP-alpha-D-galactopyranose furanomutase
KEGG reaction R00505

## Enzymes
  UDP-galactopyranose mutase (EC 5.4.99.9)

## Orthologs
  UDP-galactopyranose mutase (glf, K01854): E. coli glf
  UDP-galactopyranose mutase (UGM, K28214)

## Cross-references
  RHEA: 24135
